Enzyme: PR:000026457
Species: Homo sapiens
Database: iPTMnet

Substrates (phosphorylation sites) (1):
- NFKBIA (NFKB inhibitor alpha): S32 (PRO); S36 (PRO); PMID 10329681
